Pathway: D-glucarate degradation
Organism: Rhodococcus jostii (strain RHA1)

Class: Carbohydrate acid metabolism

Sub-pathway: 2,5-dioxopentanoate from D-glucarate
Step 2 of 2: Probable 5-dehydro-4-deoxyglucarate dehydratase, gene RHA1_ro03304, UniProt Q0SBH9, EC 4.2.1.41
  5-dehydro-4-deoxy-D-glucarate + H(+) = 2,5-dioxopentanoate + CO2 + H2O [RHEA:24608]
  Evidence for the pathway: by sequence model
